dand5 (ZFIN:ZDB-GENE-040421-2)
GO-CAM causal activity model. Organism: Danio rerio.

Annotated activities:
- dand5 acts causally upstream of or within specification of animal organ axis polarity [mutant phenotype: PMID 15084459]
- dand5 acts causally upstream of or within heart looping [mutant phenotype: PMID 15084459]
- dand5 acts causally upstream of or within mesoderm formation [mutant phenotype: PMID 15084459]
- dand5 acts causally upstream of or within embryonic heart tube development [mutant phenotype: PMID 15084459]
- dand5 acts causally upstream of or within determination of left/right asymmetry in lateral mesoderm [mutant phenotype: PMID 15084459]
- dand5 acts causally upstream of or within determination of left/right symmetry [mutant phenotype: PMID 15084459]
- dand5 acts causally upstream of or within heart jogging [mutant phenotype: PMID 15084459]
- dand5 acts causally upstream of or within endoderm formation [mutant phenotype: PMID 15084459]
- dand5 acts causally upstream of or within negative regulation of activin receptor signaling pathway [mutant phenotype: PMID 15084459]
- dand5 acts causally upstream of or within determination of left/right asymmetry in diencephalon [mutant phenotype: PMID 15084459]
- dand5 has protein binding [physical interaction: PMID 15084459]